XPC (XPC complex subunit, DNA damage recognition and repair factor)
Homo sapiens, CollecTRI

Content: signed transcription factor to target gene interactions collected from curated and text-mined resources

Activated targets (1):
- KIN (Kin17 DNA and RNA binding protein): TRRUST; PMID 12525703

Repressed targets (2):
- CASP2 (caspase 2): TRRUST; PMID 22174370
- RNF111 (ring finger protein 111): TRRUST; PMID 23751493

Targets with no sign in the literature, counted as activated by default (1):
- CPD (carboxypeptidase D): TRRUST; PMID 12713809
